MNXR200069: reaction in the MetaNetX namespace

Reaction: H(+) + (5Z,8Z,11Z,14Z,17Z)-eicosapentaenoate + O2 = leukotriene B5
Mass and charge balanced.
Compounds:
- H(+) (MNXM1; mnx:PROTON), H, charge 1, SMILES [H+]
- (5Z,8Z,11Z,14Z,17Z)-eicosapentaenoate (MNXM727959; chebi:58562), C20H29O2, charge -1, SMILES CC/C=C\C/C=C\C/C=C\C/C=C\C/C=C\CCCC(=O)[O-]
- O2 (MNXM735438; chebi:15379), O2, charge 0, SMILES O=O
- leukotriene B5 (MNXM59982; chebi:88493), C20H30O4, charge 0, SMILES CC/C=C\C/C=C\C[C@@H](O)/C=C/C=C/C=C\[C@@H](O)CCCC(=O)O

The same reaction in each source database:
- MetaCyc RXN-23479: (5Z,8Z,11Z,14Z,17Z)-icosapentaenoate + dioxygen => leukotriene B5
